MNXR167166: sterol esterase

Reaction: a cholesterol ester + H2O = a fatty acid + cholesterol
Not balanced or not checked.
Compounds:
- a cholesterol ester (MNXM1108465; chebi:17002), C28H45O2*, charge 0, SMILES [*]C(=O)O[C@H]1CC[C@@]2(C)C(=CC[C@H]3[C@@H]4CC[C@H]([C@H](C)CCCC(C)C)[C@@]4(C)CC[C@@H]32)C1
- H2O (WATER; mnx:WATER), H2O, charge 0, SMILES [H]O[H]
- a fatty acid (MNXM1371144; chebi:28868), CO2*, charge -1, SMILES [*]C(=O)[O-]
- cholesterol (MNXM726122; chebi:16113), C27H46O, charge 0, SMILES CC(C)CCC[C@@H](C)[C@H]1CC[C@H]2[C@@H]3CC=C4C[C@@H](O)CC[C@]4(C)[C@H]3CC[C@]12C
EC numbers: 3.1.1.13 (sterol esterase)

The same reaction in each source database:
- Rhea 36403: a cholesterol ester + H2O = cholesterol + a fatty acid + H(+)
